Reaction: ATP + L-Glutamate <=> Diphosphate + (L-Glutamyl)adenylate
KEGG reaction R12728

## Equation
ATP + L-Glutamate <=> Diphosphate + (L-Glutamyl)adenylate

## Compounds
ATP (C00002, C10H16N5O13P3)
Diphosphate (C00013, H4P2O7)
L-Glutamate (C00025, C5H9NO4)
(L-Glutamyl)adenylate (C22366, C15H21N6O10P)

## Enzymes
L-glutamate---[L-glutamyl-carrier protein] ligase (EC 6.2.1.68)

## Comment
the first step of two-step reaction (see R12730, R12728+R12729)

## Cross-references
RHEA: 62459
